Regulon: NRG1 regulon (part 1 of 4)
Species: Candida albicans SC5314
Database: YEASTRACT+
Systematic name: C7_04230W_A
Product: Nrg1p
Targets: 6044 genes: 4 with DNA binding evidence, 6044 with expression evidence, 4 with both
Sign: positive means that the factor raises the gene's expression

Chip-on-chip (direct evidence; PMID 22536157). Strain SC5314. Condition: Yeast growth. Genes bound (1):
BRG1

Chip-on-chip (direct evidence; PMID 23236295). Strain SC5314. Condition: Yeast growth. Genes bound (4):
BRG1, EFG1, NRG1, TEC1

Northern blot - wt vs TF mutant (indirect evidence; PMID 11532938). Strain SC5314. Condition: Hyphal growth (Serum 37oC). Genes negatively regulated (4):
ALS3, ECE1, HWP1, HYR1

Microarray analysis - WT vs TF Deletion (indirect evidence; PMID 11532938). Strain CAI4. Condition: Grown in YPD at 30°C to an OD600 of 0.8 (mid-exponential phase). Transcription factor gene deletion. Genes negatively regulated (24):
ALS3, C4_04860W_A, C6_01950C_A, CAN1, CAN2, CBP1, CEK1, CFL2, CRH11, DCK1, DDR48, ECE1, FTR1, GRE2, HGT20, HWP1, IHD1, PLC2, QDR1, RFX2, RHR2, SAP5, TPO3, XOG1

Microarray analysis - wt vs TF mutant (indirect evidence; PMID 11532938). Strain SC5314. Condition: Control. Genes negatively regulated (1):
CRH12

RT-PCR - wt vs TF mutant (indirect evidence; PMID 11532939). Strain SC5314. Condition: Serum 37oC. Genes negatively regulated (2):
ECE1, HWP1

RT-PCR - wt vs TF mutant (indirect evidence; PMID 11532939). Strain SC5314. Condition: Control. Genes negatively regulated (2):
ECE1, HWP1

Northern blot - wt vs TF mutant (indirect evidence; PMID 15190033). Strain SC5314. Condition: Acidic pH (4.5). Genes positively regulated (1):
RBR1

Microarray analysis - wt vs TF mutant (indirect evidence; PMID 15814840). Strain SC5314. Condition: Control. Genes negatively regulated (15):
BAT21, C1_06000W_A, C2_04780W_A, C3_01020W_A, C5_02580W_A, C6_01350W_A, FGR51, GCN2, LSC2, MET1, MKK2, MRV2, PEX8, SAP7, VMA4

Microarray analysis - wt vs TF mutant (indirect evidence; PMID 15814840). Strain SC5314. Condition: Control. Genes positively regulated (2):
MIH1, TRY6

Microarray analysis - wt vs TF mutant (indirect evidence; PMID 15814840). Strain SC5314. Condition: Serum 37oC. Genes negatively regulated (2):
PRE10, RBT4

Microarray analysis - wt vs TF mutant (indirect evidence; PMID 15814841). Strain SC5314. Condition: Control. Genes negatively regulated (2):
FRP1, GPX1

Northern blot - wt vs TF mutant (indirect evidence; PMID 15814841). Strain SC5314. Condition: Control. Genes negatively regulated (1):
HWP1

GFP - wt vs TF mutant (indirect evidence; PMID 17277173). Strain SC5314. Condition: Control. Genes negatively regulated (1):
ALS3

Northern blot - wt vs TF mutant (indirect evidence; PMID 19054126). Strain SC5314. Condition: Control. Genes negatively regulated (1):
UME6

RT-PCR - wt vs TF mutant (indirect evidence; PMID 21512896). Strain SC5314. Condition: Control. Genes negatively regulated (1):
DEF1

RT-PCR - wt vs TF mutant (indirect evidence; PMID 30463019). Strain SN250. Condition: Mitochondrial stress (200 microM mdivi-1 for 30 min). Genes negatively regulated (3):
ALS3, ECE1, HWP1

Western blot - wt vs TF overexpression (indirect evidence; PMID 30507002). Strain SC5314. Condition: Hyphal growth. Genes negatively regulated (1):
SKN1

RT-PCR - wt vs TF overexpression (indirect evidence; PMID 30507002). Strain SC5314. Condition: GMM growth with 1% serum at 37.C for 1h. Genes negatively regulated (1):
SKN1

RT-PCR - wt vs TF overexpression (indirect evidence; PMID 30507002). Strain SC5314. Condition: GMM growth with 10% serum at 37.C for 4h. Genes negatively regulated (1):
SKN1

RT-PCR - wt vs TF mutant (indirect evidence; PMID 32345638). Strain SN152. Condition: SDG (minmal medium) growth at 37.C for 6h. Genes negatively regulated (8):
ALS3, C1_05920W_A, DCK1, ECE1, HGT2, HWP1, IHD1, RBT1

RT-PCR - wt vs TF overexpression (indirect evidence; PMID 32345638). Strain SN152. Condition: SDG (minmal medium) growth at 37.C for 6h with 10% human serum. Genes negatively regulated (2):
ALS3, ECE1

RNA-seq analysis - WT vs TF Deletion (indirect evidence; PMID 36883818). Strain P75010. Condition: Grown in RPMI + 10% FBS for 4 h at 37°C (hypha formation inducing conditions). Transcription factor gene deletion. Genes positively regulated (1):
tS(AGA)2

Microarray analysis - wt vs TF mutant (indirect evidence; PMID 11737641). Strain SC5314. Condition: Control. Genes negatively regulated (108):
ACS1, ALS3, AMS1, BLM3, CAN1, CAN2, CAR1, CBP1, CCH1, CDC34, CDC54, CDR1, CDR4, CEK1, CET1, CFL2, CGR1, CHK1, CKB1, COX11, COX15, CRH12, CST20, CYT2, DAL1,
DCG1, DDC1, DDR48, DIT2, DNM1, DUR1,2, ECE1, ECM4, ELC1, ERG25, ERG8, FAA21, FCY24, FET31, FRP6, FTR1, GDH2, GDH3, GNP1, GPD2, GRE2, GSL2, GYP1, HOL2, HSP60,
HSP78, HWP1, ICL1, IFM1, KEX2, LEU4, LIG4, LPD1, MAS1, MDH1, MLS1, MSH2, MSM1, NCR1, NUP188, OPT1, PBP2, PCT1, PDC11, PDR6, PDX3, PEX5, PLC2, PMC1, POT1,
PRC3, PRD1, PRO1, PTR3, PUS4, QDR1, RAD1, RAD57, RHR2, RPT5, SAC6, SAP5, SAP9, SCS7, SHM2, SHY1, SLA1, SMP2, SNF1, SOU1, SSY1, TKL1, TOM1, TPS1, TSM1,
TUB4, URA1, VMA8, VPS1, VPS13, XOG1, YDC1, YFH1

Microarray analysis - WT vs TF Deletion (indirect evidence; PMID 15814840). Strain CAF2-1. Condition: Grown under standard noninducing conditions: yeast extract-peptone-dextrose (YEPD) medium at 30°C. A saturated overnight culture was diluted to OD600 = 0.2 in 1 L of YEPD medium and allowed to grow at 30°C until OD600 ∼ 1.0. Transcription factor gene deletion. Genes negatively regulated (475):
ACC1, ADE4, AGO1, AHA1, ALG1, ALS1, ALS3, ALS5, APA2, APL5, APT1, ARC18, ARC35, ARF3, ARG1, ARG5,6, ARO3, ATO9, AYR1, BAS1, BET2, BET4, BIO2, BMT6, BUL1,
C1_00270W_A, NAA25, C1_00700W_A, C1_00860W_A, C1_01160C_A, C1_01210W_A, C1_01250W_A, C1_01820C_A, C1_01850C_A, C1_03170C_A, C1_03360W_A, SIP3, C1_03720C_A, IFD1, C1_04090C_A, C1_05440C_A, C1_05520W_A, C1_05900W_A, C1_05950C_A, C1_06190C_A, C1_06200W_A, C1_06250W_A, C1_06380C_A, C1_07050C_A, C1_07510W_A,
C1_07630W_A, C1_08900W_A, C1_09340C_A, RFA3, C1_09770W_A, CUB1, C1_10170W_A, C1_10630C_A, C1_10880W_A, C1_10950C_A, C1_10970W_A, C1_11610C_A, C1_11770C_A, C1_11860W_A, C1_12060C_A, C1_12070C_A, C1_12090C_A, C1_12610W_A, C1_12630C_A, C1_13720W_A, ATG12, C1_14060W_A, C1_14170W_A, C1_14450C_A, C2_00880W_A,
C2_01530C_A, C2_01540W_A, C2_02090W_A, C2_02330W_A, SDH8, C2_02840C_A, C2_03340W_A, C2_03530W_A, C2_03830W_A, CWR1, C2_04440W_A, C2_04450W_A, C2_04490W_A, C2_05300C_A, ECS2, C2_05570C_A, OSH4, C2_05800C_A, C2_06080C_A, C2_06320W_A, C2_07180W_A, C2_07530C_A, C2_07720C_A, RPN12, C2_09250W_A,
C2_09420W_A, C2_09760W_A, C2_10050W_A, C2_10120W_A, C2_10170C_A, C2_10200W_A, C3_00310C_A, C3_00470W_A, C3_01280W_A, C3_01520C_A, C3_01620W_A, C3_01690W_A, PAL1, C3_01900C_A, C3_02040C_A, C3_02210C_A, C3_02350W_A, C3_03210W_A, C3_04790W_A, C3_05110W_A, C3_05120C_A, C3_05360C_A, RTK1, C3_06400C_A, C3_06410C_A,
C3_06690C_A, C3_06740W_A, C3_07050W_A, C3_07330W_A, C3_07550C_A, C3_07770C_A, C4_00390W_A, C4_00700C_A, C4_00770C_A, C4_00840W_A, C4_01730C_A, C4_02420C_A, CAC1, C4_02700W_A, C4_02770C_A, C4_02780W_A, C4_02860W_A, C4_02950C_A, C4_03530W_A, C4_03760W_A, C4_04180C_A, C4_04440W_A, C4_04520W_A, C4_04560C_A, C4_04760C_A,
C4_05810W_A, MNN46, C4_07130W_A, C4_07220C_A, C5_00550C_A, UBC13, C5_00780C_A, C5_01050C_A, C5_01090C_A, C5_01350W_A, C5_01440C_A, C5_01870W_A, C5_01960C_A, C5_02140C_A, SRG1, C5_02400W_A, C5_02520W_A, C5_02620C_A, C5_02830W_A, C5_02920W_A, C5_03930C_A, C5_03940C_A, C5_03970W_A, C5_04120C_A, C5_04350C_A,
C5_05350W_A, C6_00270W_A, C6_00400C_A, C6_00760W_A, GPX31, C6_02090C_A, C6_02200C_A, C6_02210W_A, C6_02380W_A, C6_02410W_A, C6_02420W_A, C6_02530C_A, C6_03050C_A, C6_03260W_A, C6_03310W_A, C6_03320W_A, C6_03330C_A, C6_03950C_A, C6_03990C_A, C6_04410C_A, C7_00120W_A, C7_00260C_A, C7_00340C_A, C7_00420C_A, C7_00610C_A,
C7_01020C_A, C7_01500W_A, C7_01570C_A, C7_01680C_A, C7_02660C_A, C7_03480W_A, C7_03500W_A, SDD3, C7_03890C_A, C7_04140C_A, C7_04200C_A, C7_04210C_A, CAK1, CCN1, CCS1, CCT2, CDC10, CDC12, CDC24, CDC28, CDC68, CFL11, CHK1, CHS4, CIP1,
CLA4, CMD1, CNB1, CNS1, CPR6, CRL1, CR_00290W_A, CR_00670C_A, CR_01020C_A, PRP40, CR_01320C_A, CR_01350C_A, CR_01560W_A, CR_02620C_A, MRP21, DOM34, CR_03660C_A, CR_03740C_A, SEC63, CR_04120C_A, CR_05310W_A, CR_05910W_A, CR_06500C_A, CR_06530W_A, ORC5,
CR_07220C_A, CR_07470W_A, CR_08430W_A, CR_09010C_A, CR_09070C_A, CR_09190C_A, CR_09240C_A, CR_09530C_A, CR_09580C_A, CR_09590W_A, CR_09810W_A, CR_10000C_A, CR_10040W_A, CR_10440W_A, CSH1, CST5, CTA1, CTF18, CTR2, DAO1, DCC1, DCG1, DCK1, DDR48, DEF1,
DFG16, DFR1, DOG1, DPM1, DQD1, ECE1, EGD1, ERV25, EXO70, FAA2-3, FAB1, FAV2, FET33, FGR6-1, FRP1, FRS2, FTH1, GAC2, GCA1, GCD1, GCN20, GCN3, GCN4, GIM5, GIR2,
GLN3, GLO1, GLO2, GRP1, GRP2, GST2, GTT13, GYP2, HEM2, HGC1, HIS1, HSP90, HST2, HWP1, HWP2, HYR1, IFA14, IFA21, IFA4, IFH1, IHD1, IPK1, IPK2, IQG1, IRE1,
JAB1, KAR9, KEX2, KIP4, KRE1, KRR1, LAC1, LPD1, LTP1, LYS22, LYS9, MAK16, MBF1, MCM6, MCR1, MEC1, MET28, MNN12, MNN2, MNN24, MNN9, MNS1, MPT5, MRF1, MRP20,
MRP8, MSH2, MSH6, MSW1, MTR10, MXR1, MYO1, NAP1, NCE4, NIT3, NMT1, NUP84, OCH1, OGG1, OPY2, OXR1, PAM17, PCL2, PDR17, PEP1, PEX22, PFY1, PGA10, PGA13, PGA55,
PGA58, PHB2, PHR1, PIKA, PLB3, PLB5, PMM1, POB3, POL2, POL30, POL32, POL93, POP4, PRE1, PRE3, PRE8, PRI2, PRN4, PSA2, PSF3, PTH2, PTP1, PTP3, PUP3, PUT1,
RAD2, RAD50, RAX2, RBT1, RBT5, RFC3, RCT1, RDH54, RDI1, RFA1, RFC4, RFC5, RIM21, RPL20B, RPS22A, RPS23A, RRP9, RTF1, SAC3, SAP5, SAP6, SAS2, SCL1, SEC1, SEC10,
SEC18, SEC21, SEC72, SEO1, SET6, SGT1, SHE3, SHP1, SKP1, SLN1, SMC6, SNZ1, SOD5, SOU1, SPC2, SPO7, SPP1, SPT14, SPT3, SSK2, SSU72, SWC4, TAF4, THI13, THR4,
TLO16, TRP2, TYR1, UAP1, UBR1, UME6, URA6, URK1, USO6, VAC7, VMA10, VPS11, VPS16, VPS17, VPS20, VPS8, YBN5, YBP1, YHB4, YPT1, YRB1, ZCF39, ZCF8, ZDS1, ZWF1

Microarray analysis - WT vs TF Deletion (indirect evidence; PMID 15814840). Strain CAF2-1. Condition: Grown under standard noninducing conditions: yeast extract-peptone-dextrose (YEPD) medium at 30°C. A saturated overnight culture was diluted to OD600 = 0.2 in 1 L of YEPD medium and allowed to grow at 30°C until OD600 ∼ 1.0. Transcription factor gene deletion. Genes positively regulated (564):
ACE2, ACS2, ACT1, ADAEC, ADE2, ADO1, AFG3, AGE2, AKR1, ALG7, ALG8, APE2, APE3, AQY1, ASC1, ATM1, ATO5, AUR1, AVT1, AVT4, AVT7, BGL2, BGL22, BUD6, C1_00310W_A,
C1_00530C_A, C1_00580W_A, GEM1, C1_01130W_A, GAC1, C1_01150C_A, C1_01460W_A, C1_02000W_A, ATG5, C1_02240W_A, C1_02380C_A, RSC2, ARP7, C1_03400W_A, C1_03460C_A, C1_04180W_A, C1_04200C_A, C1_04350C_A, C1_05120W_A, C1_05200C_A, C1_05360C_A, C1_05660C_A, C1_06980C_A, C1_07210C_A, C1_08150C_A,
YPK1, C1_08820C_A, C1_09210C_A, C1_09220W_A, EFR3, C1_09390W_A, C1_09750W_A, C1_09910C_A, C1_10080W_A, C1_10350C_A, C1_10360C_A, GPC1, C1_10710C_A, C1_10920W_A, C1_11290W_A, CIS312, CWP419, C1_12580W_A, C1_12860C_A, C1_12900W_A, C1_12920C_A, C1_13130C_A, CGA1, SMF13, C1_14200W_A,
C1_14560C_A, CIS301, C2_00540W_A, C2_00650W_A, C2_00740C_A, C2_00790C_A, RSC4, C2_01680C_A, C2_02490C_A, C2_02700C_A, ERI1, C2_03500W_A, RIM111, C2_04330C_A, C2_04850C_A, C2_05040C_A, C2_05130W_A, C2_05330C_A, C2_05640W_A, C2_06740W_A, C2_07370W_A, C2_07390C_A, C2_07440C_A, C2_07620W_A, C2_07640W_A,
C2_07920W_A, C2_08350C_A, C2_08700C_A, IRF1, C2_09100C_A, C2_09670C_A, C2_09880C_A, C2_10600W_A, C2_10720C_A, ORC2, C3_00160C_A, C3_00170C_A, C3_00390W_A, C3_00570C_A, C3_00790W_A, C3_00940W_A, C3_01950C_A, C3_02390W_A, C3_02770C_A, C3_02790W_A, C3_03080W_A, C3_03530W_A, C3_04360W_A, SNU13, C3_04730C_A,
C3_05410W_A, C3_05460W_A, C3_05900W_A, C3_06440W_A, C3_07130W_A, C3_07350W_A, C4_00100C_A, C4_00260W_A, C4_00590C_A, C4_00680W_A, C4_01710C_A, C4_01840C_A, C4_02460W_A, C4_02510W_A, C4_02570C_A, C4_03050C_A, AIF1, C4_03500C_A, C4_03700W_A, C4_04190C_A, C4_04800W_A, C4_05400C_A, C4_05580C_A, C4_05900C_A, C4_06140C_A,
C4_06240W_A, C4_06420W_A, C4_06440C_A, C4_06450W_A, TCA17, C4_06770W_A, C4_07240W_A, C5_00060C_A, C5_00140C_A, C5_00150C_A, C5_00380W_A, C5_00510W_A, C5_00850C_A, C5_01170W_A, C5_01220W_A, C5_01880C_A, C5_01980C_A, C5_02320C_A, C5_02500C_A, C5_02510C_A, C5_02680W_A, C5_02780W_A, RUT1, C5_03460C_A, C5_03470C_A,
C5_03480C_A, C5_03830C_A, C5_03960W_A, C5_04140W_A, C5_05440C_A, C6_00240C_A, C6_00250W_A, C6_00260W_A, C6_00290W_A, C6_00310W_A, C6_00710W_A, C6_00800C_A, C6_00980C_A, C6_01360W_A, C6_01750C_A, C6_01780C_A, C6_01870C_A, C6_02180W_A, C6_02190C_A, C6_02300C_A, C6_02310W_A, C6_02480W_A, C6_02650C_A, C6_02940C_A, C6_03180C_A,
C6_03360C_A, C6_03460W_A, C6_04100W_A, C6_04110W_A, C6_04550C_A, C7_00010C_A, C7_00030W_A, C7_00040C_A, C7_00230W_A, C7_00830C_A, C7_00880C_A, C7_01000C_A, C7_01380W_A, C7_01510W_A, C7_01660C_A, C7_02220C_A, C7_02250W_A, C7_02780W_A, C7_03040W_A, C7_03050W_A, C7_03200C_A, C7_03820C_A, C7_04150W_A, C7_04260W_A, CAN2,
CAT1, CDC42, CDC73, CDR1, CDR2, CDR3, CDS1, CHS1, CHS7, CHS8, CHT3, CIS2, CLG1, CLN3, CMK1, CNT, COX15, CRH12, CRM1, CRZ2, CR_00060C_A, CR_00600C_A, CR_01260W_A, CR_02390W_A, CR_02550C_A,
CR_02670C_A, CR_03730C_A, TAF12L, CR_04280C_A, CR_04390C_A, CR_04730W_A, CR_04760C_A, CR_04830C_A, CR_05200C_A, CR_05210W_A, CR_05640C_A, CR_05700C_A, CR_06140W_A, CR_06230W_A, CR_08290W_A, CR_08590W_A, CR_08640C_A, SLP3, CR_09050C_A, CR_09490W_A, CR_09500C_A, CR_09830W_A, CR_10500C_A, CR_10600C_A, CR_10610C_A,
CSA1, CSE4, CSH3, CST20, CTA3, CTA7, CYP1, DAC1, DAG7, DAL9, DCK2, DHH1, DPP2, DSE1, DUR7, ECI1, ECM39, EFG1, EFH1, EHT1, ENA2, ENG1, ENO1, EPL1, ERG13,
ERG24, ERG251, ERG28, ERG4, ERG5, FAS1, FCR1, FCY2, FCY21, FEN1, FEN12, FGR24, FGR29, FGR41, FKH2, FLC2, FLC3, FLO8, FLU1, FMA1, FOX3, FRP3, FRP5, GAL1, GAP1,
GAP5, GCN1, GCR3, GDH2, GDS1, GEF2, GIS2, GIT2, GIT3, GLY1, GND1, GNP1, GNP3, GPI2, GPR1, GSC1, GUT2, HAP2, HAT2, HEM3, HFL1, HGT19, HGT6, HGT7, HGT8,
HHT2, HIP1, HIR1, HMG1, HMO1, BIO5, HOL4, HSP78, HTA1, HTA3, HYR3, HYR4, IFF8, IHD2, IML2, INT1, IPT1, IST2, ITR1, KIS2, KNS1, KRE9, LAG1, LAT1, LCB2,
LIP2, LPI9, LSP1, LYP1, MCD4, MCM1, MDH1, MED15, MET18, MIG1, MIT1, MNN22, MNN4, MNT1, MSS11, MUC1, MUP1, NAG4, NBP35, NCE102, NDT80, NHX1, NMA111, NOT3, NOT4,
NOT5, NPL4, NPR1, NRG1, NRP1, NUP, NUP159, OPI3, ORF298, ORM1, OSM2, OST1, PAP1, PBP2, PCL7, PDE2, PEX6, PGA26, PGA37, PGA38, PGA53, PGA6, PGA62, PGA63, PHO4,
PHO8, PHO87, PHR3, PIL1, PIR1, PKC1, PKH3, PLB4.5, PMA1, PMR1, PMT1, PMT2, PMT4, PMT6, POP2, POR1, POX1-3, PPH21, PPZ1, PRP8, PSD1, PTK2, PTR22, PUT2, QDR2,
QDR3, RAD18, RAD3, RBE1, RBF1, RBR2, RBR3, RCK2, RCY1, REG1, RGD1, RHB1, RHD1, RIB1, RIM101, RIM9, RIX7, RME1, RNR3, RPL4B, RPM2, RPN1, RPO21, RRN3, RTG3,
RTS1, RVB2, RVS167, SAC6, SAC7, SAH1, SAL6, SAM2, SAP9, SAP98, SAP99, SCT1, SCW11, SCW4, SDS24, SEC3, SEH1, SFL1, SFP1, SFT2, SGA1, SGE1, SIM1, SIT1, SIT4,
SKN7, SLA1, SLY41, SMF3, SMI1, SMI1B, SNF1, SNP3, SOK1, SPO1, SPT5, SPT6, SRT1, SSB1, SSH1, SSN3, SSN6, SSR1, SSU1, SSY1, STB3, STE2, STE24, STP1, STP2,
STT3, STV1, SUN41, SUR7, SWI1, SYS1, TDH3, TEF1, TIF, TIP1, TKL1, TLG2, TNA1, TOK1, TOM40, TOS1, TPD3, TPK2, TPO3, TVP18, UEC1, UGA3, UME7, UPC2, URE2,
UTR2, VID21, VPS2, VPS4, VRG4, WAL1, WHI3, WOR4, YHB5, YWP1, ZCF15, ZCF2, ZCF21, ZCF9

Microarray analysis - WT vs TF Deletion (indirect evidence; PMID 15814841). Strain CAI4. Condition: Cells were grown to midexponential phase (OD600 = 0.6-0.8) in YPDAU at 30°C. Genes negatively regulated (45):
ACB1, ADH5, AGO1, AHP1, ALS1, ALS3, ATO2, C1_01930W_A, PMP5, IFD1, C1_14060W_A, C2_07630C_A, C3_01540W_A, EVP1, C5_01070C_A, GPX31, CEK1, CHO1, CR_06500C_A, DDR48, DOG1, EAP1, ECE1, GAC2, GAP2,
GDB1, GRE2, GST2, HWP1, IHD1, KIP4, KRE1, PFY1, PGA10, PGA13, PGA18, PHR1, RBT1, RBT5, RCT1, RPL30, RPS21B, RPS26A, SOD1, YKE2

RNA-seq analysis - WT vs TF Deletion (indirect evidence; PMID 23613980). Strain SC5314. Condition: Grown in Staib liquid medium at 25ºC. Transcription factor gene deletion. Genes regulated, sign not stated (5979):
AAF1, AAH1, AAP1, AAT1, AAT21, AAT22, ABC1, ABD1, ABG1, ABP1, ABP140, ABP2, ABZ1, ACB1, ACC1, ACE2, ACF2, ACH1, ACO1, ACO2, ACP1, ACP12, ACS1, ACS2, ACT1,
ADA2, ADAEC, ADE1, ADE12, ADE13, ADE17, ADE2, ADE4, ADE5,7, ADE6, ADE8, ADH1, ADH2, ADH3, ADH4, ADH5, ADK1, ADO1, ADP1, ADR1, AFG1, AFG3, VIP1, AGT1, AFT2,
AGA1, AGC1, AGE1, AGE2, AGE3, AGM1, AGO1, AGP2, AGP3, AHA1, AHP1, AHP2, AHR1, AIP2, AKL1, AKR1, ALA1, ALD5, ALD6, ALG1, ALG11, ALG2, ALG5, ALG6, ALG7,
ALG8, ALG9, ALI1, ALK2, ALK6, ALK8, ALO1, ALP1, ALR1, ALS1, ALS2, ALS3, ALS4, ALS5, ALS6, ALS7, ALS9, ALT1, AMN1, AMO1, AMO2, AMS1, ANB1, ANP1, ANT1,
AOX1, AOX2, APA2, APC1, APE2, APE3, APG7, APL2, APL4, APL5, APM1, APM4, APN1, APN2, APR1, APS3, APT1, AQY1, ARA1, ARC1, ARC15, ARC18, ARC19, ARC35, ARC40,
ARD, ARE2, ARF1, ARF2, ARF3, ARG1, ARG11, ARG2, ARG3, ARG4, ARG5,6, ARG8, ARG81, ARG83, ARH2, ARL1, ARL3, ARO1, ARO10, ARO2, ARO3, ARO4, ARO7, ARO8, ARO80,
ARO9, ARP1, ARP2, ARP3, ARP4, ARP8, ARP9, ARR3, ARV1, ARX1, ASC1, ASE1, ASF1, ASG1, ASH1, ASH2, ASK1, ASM3, ASN1, ASR1, ASR2, ASR3, ATC1, ATF1, ATG1,
ATG15, ATG9, ATM1, ATO1, ATO10, ATO2, ATO5, ATO6, ATO7, ATO9, ATP1, ATP14, ATP16, ATP17, ATP18, ATP19, ATP2, ATP20, ATP3, ATP4, ATP5, ATP7, ATP9, ATS1, ATX1,
AUR1, AUT7, AVT1, AVT4, AVT7, AXL1, AXL2, AYR1, AYR2, BAS1, BAT21, BAT22, BBC1, BCK1, BCR1, BCY1, BDF1, BEM1, BEM2, BEM3, BET2, BET4, BFA1, BFR1, BGL2,
BGL22, BIG1, BIO2, BIO32, BLM3, BLP1, BMH1, BMS1, BMT1, BMT3, BMT4, BMT5, BMT6, BMT7, BMT8, BMT9, BNA4, BNI1, BNI4, BNR1, BOI2, BPH1, BRE1, BRF1, BRG1,
BRN1, BRO1, BTA1, BTS1, BUB1, BUB2, BUB3, BUD14, BUD16, BUD2, BUD21, BUD22, BUD23, BUD31, BUD5, BUD6, BUD7, BUL1, BUL4, BUR2, BZZ1, C1_00020C_A, C1_00030C_A, C1_00090W_A, C1_00100C_A,
C1_00160C_A, C1_00190C_A, C1_00200C_A, C1_00210C_A, C1_00270W_A, C1_00310W_A, C1_00320W_A, C1_00330C_A, NAA25, C1_00410C_A, C1_00420W_A, ATG18, C1_00450C_A, C1_00460W_A, C1_00470C_A, C1_00510W_A, C1_00520W_A, C1_00530C_A, C1_00540C_A, C1_00570C_A, C1_00580W_A, C1_00630W_A, C1_00660C_A, C1_00700W_A, C1_00760W_A,
C1_00790W_A, C1_00810W_A, C1_00820W_A, C1_00830W_A, C1_00860W_A, C1_00880W_A, GEM1, TRI1, C1_00920W_A, C1_00970W_A, C1_00980W_A, ORC6, C1_01010W_A, C1_01040W_A, TSC13, KRP1, C1_01080W_A, C1_01090C_A, C1_01130W_A, GAC1, C1_01150C_A, C1_01160C_A, C1_01180C_A, C1_01190C_A, C1_01210W_A,
C1_01220C_A, C1_01250W_A, C1_01290C_A, C1_01300W_A, C1_01340C_A, C1_01360C_A, HOT1, C1_01400C_A, C1_01460W_A, C1_01470W_A, C1_01490W_A, C1_01510W_A, C1_01530C_A, C1_01540W_A, C1_01580W_A, C1_01590C_A, C1_01610C_A, C1_01620C_A, C1_01630W_A, C1_01680C_A, C1_01710W_A, C1_01750W_A, NRI2, C1_01820C_A, C1_01840C_A,
C1_01850C_A, C1_01860W_A, C1_01890C_A, C1_01900C_A, C1_01910W_A, C1_01930W_A, C1_01940C_A, C1_01950C_A, C1_02000W_A, C1_02020W_A, C1_02030C_A, C1_02040C_A, C1_02060W_A, C1_02090C_A, C1_02100W_A, C1_02160W_A, ATG5, C1_02210W_A, C1_02220C_A, C1_02240W_A, C1_02270C_A, C1_02290C_A, C1_02300W_A, C1_02310C_A, C1_02320C_A,
C1_02330C_A, C1_02370C_A, C1_02380C_A, C1_02390W_A, C1_02410C_A, C1_02430C_A, C1_02440C_A, C1_02450C_A, C1_02470W_A, C1_02490C_A, C1_02500W_A, C1_02510W_A, C1_02650W_A, MNN43, MNN44, C1_02690C_A, PMP5, C1_02720W_A, C1_02730W_A, C1_02740C_A, RSC2, C1_02760W_A, C1_02770W_A, C1_02780W_A, C1_02800W_A,
C1_02830W_A, C1_02850W_A, C1_02890C_A, C1_02900C_A, ATG17, C1_02940C_A, C1_02950W_A, C1_02960C_A, C1_02970W_A, C1_03040W_A, C1_03050W_A, TCB3, C1_03120W_A, C1_03140W_A, C1_03150C_A, C1_03170C_A, C1_03180W_A, C1_03240W_A, C1_03260W_A, C1_03270W_A, C1_03280W_A, ARP7, C1_03330C_A, C1_03360W_A, C1_03370W_A,
C1_03400W_A, C1_03410W_A, C1_03430W_A, C1_03440C_A, SIP3, C1_03460C_A, C1_03470C_A, C1_03490W_A, C1_03510C_A, C1_03540C_A, C1_03600W_A, C1_03620C_A, C1_03630W_A, C1_03660W_A, C1_03690W_A, C1_03720C_A, C1_03750W_A, C1_03790C_A, C1_03830C_A, C1_03840W_A, C1_03870C_A, CIS308, C1_03910C_A, C1_03920C_A, NUE2,
C1_03940W_A, C1_03950C_A, C1_03960C_A, C1_03990W_A, IFD1, C1_04030W_A, C1_04040C_A, C1_04090C_A, C1_04110W_A, C1_04120C_A, C1_04150C_A, C1_04160C_A, C1_04180W_A, BST1, C1_04200C_A, C1_04220C_A, RPN13, C1_04270C_A, C1_04280C_A, C1_04340C_A, C1_04350C_A, C1_04360C_A, C1_04370C_A, C1_04430C_A, C1_04440W_A,
C1_04460C_A, C1_04470C_A, C1_04490W_A, C1_04510W_A, C1_04530C_A, C1_04560W_A, C1_04580C_A, C1_04590W_A, C1_04600C_A, C1_04620W_A, NEO1, C1_04640W_A, REC8, C1_04700C_A, C1_04710C_A, C1_04720W_A, C1_04780C_A, C1_04790W_A, C1_04800C_A, C1_04820C_A, C1_04840C_A, C1_04850C_A, C1_04860W_A, C1_04910C_A, C1_04930C_A,
C1_04940C_A, C1_04960C_A, C1_04970W_A, C1_04980C_A, C1_04990C_A, C1_05010C_A, C1_05100W_A, C1_05120W_A, C1_05150C_A, C1_05160C_A, C1_05180C_A, C1_05190C_A, C1_05200C_A, C1_05210C_A, C1_05220C_A, C1_05230W_A, C1_05270C_A, C1_05280W_A, C1_05320C_A, C1_05330C_A, C1_05360C_A, C1_05370C_A, C1_05380C_A, C1_05390C_A, C1_05400C_A,
C1_05420W_A, C1_05440C_A, C1_05480C_A, C1_05490C_A, C1_05520W_A, C1_05540C_A, C1_05610W_A, C1_05630C_A, C1_05650W_A, C1_05660C_A, C1_05670W_A, C1_05690C_A, C1_05720W_A, C1_05740C_A, C1_05750C_A, RSC9, C1_05790W_A, C1_05800C_A, C1_05830W_A, C1_05890W_A, C1_05900W_A, C1_05920W_A, C1_05930C_A, C1_05950C_A, C1_05970W_A,
C1_05980W_A, C1_05990C_A, C1_06000W_A, C1_06030C_A, QCR10, C1_06070W_A, SKY1, C1_06120C_A, C1_06150W_A, C1_06160W_A, C1_06200W_A, C1_06220C_A, C1_06250W_A, C1_06270W_A, C1_06320W_A, C1_06340W_A, C1_06350W_A, C1_06360W_A, C1_06380C_A, C1_06390W_A, C1_06400C_A, C1_06410W_A, C1_06420C_A, C1_06430C_A, C1_06440C_A,
C1_06470W_A, C1_06480C_A, C1_06500W_A, C1_06510C_A, C1_06530C_A, C1_06540C_A, C1_06560W_A, C1_06590C_A, C1_06600W_A, C1_06620C_A, C1_06630W_A, NAA20, C1_06660W_A, C1_06670W_A, C1_06700W_A, KIN28, C1_06720C_A, C1_06750W_A, C1_06760C_A, C1_06770W_A, C1_06800W_A, C1_06820W_A, C1_06840C_A, C1_06860W_A, C1_06870C_A,
C1_06890C_A, C1_06910C_A, C1_06920C_A, C1_06970C_A, C1_06980C_A, C1_07010W_A, C1_07040C_A, C1_07050C_A, C1_07060C_A, RTT102, C1_07090C_A, C1_07100C_A, C1_07130C_A, C1_07150W_A, C1_07160C_A, C1_07210C_A, C1_07220W_A, C1_07260C_A, C1_07280C_A, C1_07340W_A, C1_07360W_A, C1_07390W_A, C1_07400C_A, C1_07440W_A, C1_07470C_A,
C1_07480C_A, C1_07490C_A, C1_07510W_A, C1_07530W_A, C1_07560W_A, C1_07570C_A, C1_07590C_A, C1_07610C_A, C1_07630W_A, C1_07640C_A, C1_07650W_A, C1_07660W_A, C1_07690C_A, C1_07780W_A, C1_07790C_A, C1_07810C_A, C1_07820W_A, ECO1, C1_07840W_A, C1_07850C_A, C1_07860W_A, C1_07920W_A, C1_07950C_A, C1_07960W_A, C1_07980C_A,
C1_07990C_A, C1_08040W_A, NUO4, C1_08080C_A, C1_08110W_A, C1_08140W_A, C1_08150C_A, SFH1, OSH2, C1_08240C_A, C1_08340C_A, C1_08350C_A, C1_08390C_A, C1_08440C_A, C1_08470W_A, C1_08490W_A, C1_08520C_A, C1_08530W_A, YPK1, C1_08610C_A, C1_08630W_A, PRP11, C1_08680C_A, C1_08690W_A, C1_08700W_A,
C1_08710W_A, C1_08730W_A, C1_08760W_A, C1_08770W_A, C1_08780W_A, C1_08800W_A, C1_08820C_A, C1_08830C_A, C1_08840W_A, C1_08860C_A, C1_08890C_A, C1_08900W_A, PPR13, C1_08920W_A, C1_08930C_A, C1_09000W_A, C1_09020W_A, C1_09040C_A, C1_09060C_A, C1_09070W_A, C1_09110W_A, MNN47, C1_09210C_A, C1_09220W_A, C1_09240C_A,
C1_09280W_A, C1_09300C_A, C1_09310C_A, C1_09320C_A, C1_09330W_A, C1_09340C_A, C1_09350W_A, EFR3, C1_09390W_A, C1_09430W_A, C1_09440W_A, C1_09470C_A, C1_09500W_A, C1_09520C_A, C1_09540W_A, C1_09550W_A, C1_09570W_A, C1_09610W_A, C1_09620C_A, C1_09650W_A, RFA3, C1_09700W_A, C1_09710C_A, C1_09740C_A, C1_09750W_A,
C1_09770W_A, C1_09780C_A, C1_09790C_A, C1_09810W_A, C1_09840C_A, CUB1, C1_09910C_A, C1_09930W_A, C1_09940W_A, C1_09950C_A, C1_09980C_A, HNV1, C1_10060C_A, C1_10080W_A, C1_10090C_A, C1_10110W_A, C1_10120C_A, C1_10140C_A, C1_10170W_A, C1_10190W_A, C1_10200C_A, C1_10230C_A, C1_10240C_A, C1_10250C_A, C1_10280C_A,
C1_10310W_A, C1_10320W_A, C1_10330C_A, C1_10340W_A, C1_10350C_A, C1_10360C_A, C1_10410W_A, C1_10420C_A, C1_10440W_A, GPC1, C1_10470W_A, C1_10500W_A, C1_10510W_A, C1_10520W_A, C1_10540C_A, C1_10560C_A, C1_10570C_A, C1_10580C_A, C1_10620W_A, C1_10630C_A, TCB1, C1_10690W_A, C1_10710C_A, C1_10730W_A, C1_10750C_A,
C1_10810W_A, C1_10820C_A, C1_10840C_A, C1_10850W_A, C1_10880W_A, C1_10890C_A, C1_10910C_A, C1_10920W_A, C1_10950C_A, C1_10960W_A, C1_10970W_A, C1_10980W_A, C1_11000C_A, C1_11010C_A, C1_11020W_A, C1_11050W_A, C1_11080W_A, C1_11090C_A, C1_11100W_A, C1_11110C_A, C1_11120C_A, C1_11140W_A, C1_11150W_A, C1_11160C_A, C1_11200W_A,
C1_11250W_A, C1_11260C_A, C1_11270W_A, C1_11280W_A, C1_11290W_A, C1_11300C_A, C1_11320C_A, C1_11370C_A, C1_11390W_A, C1_11410C_A, C1_11430W_A, C1_11510C_A, C1_11530C_A, C1_11560C_A, C1_11570W_A, C1_11580W_A, C1_11600W_A, C1_11610C_A, C1_11620W_A, C1_11670W_A, YSF3, C1_11690W_A, CIS312, C1_11720W_A, C1_11730W_A,
C1_11740W_A, C1_11760C_A, C1_11770C_A, C1_11790W_A, C1_11800C_A, C1_11850W_A, C1_11860W_A, C1_11880W_A, C1_11890W_A, C1_11900C_A, C1_11910W_A, C1_11920W_A, C1_11930W_A, C1_11940C_A, C1_11950W_A, C1_11960C_A, C1_11970C_A, CWP419, C1_12000C_A, C1_12060C_A, C1_12070C_A, C1_12090C_A, C1_12110C_A, POM1, C1_12140W_A,
C1_12150C_A, C1_12170C_A, C1_12180C_A, C1_12240C_A, C1_12250C_A, C1_12280C_A, C1_12330W_A, C1_12350W_A, C1_12370W_A, C1_12400C_A, C1_12430W_A, C1_12440W_A, C1_12470W_A, C1_12480W_A, C1_12530C_A, C1_12540W_A, C1_12570C_A, C1_12580W_A, C1_12610W_A, C1_12630C_A, C1_12640W_A, MMS2, C1_12660W_A, C1_12670C_A, C1_12680W_A,
C1_12690C_A, C1_12700W_A, C1_12710C_A, C1_12720C_A, C1_12740W_A, C1_12750C_A, C1_12760W_A, C1_12800W_A, RIB7, C1_12820C_A, C1_12830C_A, C1_12840W_A, C1_12860C_A, C1_12870C_A, C1_12880C_A, C1_12900W_A, C1_12910W_A, C1_12920C_A, C1_12930C_A, C1_12940C_A, C1_12950W_A, C1_13010W_A, C1_13030C_A, C1_13060C_A, C1_13100W_A,
C1_13130C_A, C1_13180W_A, C1_13190W_A, C1_13240W_A, C1_13250W_A, C1_13260W_A, C1_13270W_A, C1_13280C_A, C1_13290W_A, CGA1, C1_13330C_A, C1_13370W_A, C1_13380W_A, C1_13390W_A, C1_13430C_A, C1_13490C_A, C1_13560W_A, C1_13590W_A, C1_13600W_A, C1_13650C_A, C1_13690C_A, C1_13720W_A, C1_13750C_A, C1_13770C_A, C1_13790C_A,
C1_13810W_A, C1_13820C_A, SMF13, ZMS1, ATG12, C1_14020W_A, C1_14030W_A, APL1, C1_14050C_A, C1_14060W_A, C1_14080W_A, C1_14090W_A, C1_14160W_A, C1_14170W_A, C1_14180W_A, C1_14190C_A, C1_14200W_A, RSC8, C1_14250C_A, C1_14270W_A, C1_14310W_A, C1_14320C_A, C1_14330W_A, C1_14350W_A, AEP3,
C1_14430C_A, C1_14450C_A, RPN11, C1_14470W_A, C1_14480W_A, C1_14500C_A, C1_14520W_A, C1_14530W_A, C1_14550C_A, C1_14560C_A, C1_14580C_A, CIS301, C2_00060C_A, C2_00090W_A, C2_00110W_A, HMA1, C2_00180C_A, C2_00190C_A, PRP18, C2_00220C_A, C2_00230W_A, C2_00270C_A, C2_00280C_A, C2_00290W_A, C2_00320W_A,
